Regulon: SigI regulon
Organism: Bacillus subtilis 168
Source: DBTBS 4.1
Positions: relative to the transcription start
temperature-sensitive growth in a null mutant; transcription induced by heat shock in rich medium but not in minimal medium; reduced amount of GsiB protein in a sigI mutant under heat shock conditions
Regulator gene: RNA polymerase sigma factor (heat stress responsive)

Activated targets (2):
Operon sigI-rsgI
  - sigI, RNA polymerase sigma factor (heat stress responsive): site CGCATAAAACCCCCTTAATTCTTTAGAAAGGCACGAAATCATGTATAGAACGTC at -47:+7, Zuber U, et al. (2001): DB PE; Asai K, et al. (2007): DB RG PE DP NB
  - ykrI
